# (S)-2-hydroxypropylphosphonic acid epoxidase
KEGG ortholog K12903
Symbol: fom4
EC: 1.11.1.23

## Reactions catalysed
(S)-2-Hydroxypropylphosphonate + Hydrogen peroxide <=> Fosfomycin + 2 H2O (R08863)

## Pathways
Biosynthesis of various antibiotics (map00998)
Metabolic pathways (map01100)
Biosynthesis of secondary metabolites (map01110)

## Modules
Fosfomycin biosynthesis, phosphoenolpyruvate => fosfomycin (M00903)

## Functional classification
Enzymes > 1. Oxidoreductases > 1.11  Acting on a peroxide as acceptor > 1.11.1  Peroxidases > 1.11.1.23  (S)-2-hydroxypropylphosphonic acid epoxidase

## References
Metcalf WW and van der Donk WA. Biosynthesis of phosphonic and phosphinic acid natural products. Annu Rev Biochem 78:65-94 (2009) doi:10.1146/annurev.biochem.78.091707.100215
Hidaka T et al. Cloning and nucleotide sequence of fosfomycin biosynthetic genes of Streptomyces wedmorensis. Mol Gen Genet 249:274-80 (1995) PMID:7500951
